MNXR118128: reaction in the MetaNetX namespace

Reaction: uvaol (MNXM113817) + a reduced flavin (MNXM728238) + O2 (MNXM735438) = an oxidized flavin (MNXM729100) + ursolic alehyde (MNXM97620) + 2 H2O (WATER)
Not balanced or not checked.

The same reaction in each source database:
- MetaCyc RXN-13501: uvaol + a reduced [NADPH-hemoprotein reductase] + dioxygen => ursolic aldehyde + an oxidized [NADPH-hemoprotein reductase] + 2 H2O
